Candidate Homo sapiens genes, from OCR of the figure and alias matching: DAO, MT-CO2, CDC42, BAD

Caption: The top signaling pathway (VEGF signaling pathway), the genes among the studied data of the anti-gastric ulcer are highlighted in red [78]
Paper: Apium extract alleviates indomethacin-induced gastric ulcers in rats via modulating the VEGF and IK-κB/NF-κB p65 signaling pathway: insights from in silico and in vivo investigations. Dalia H. Abu-Baih, et al. BMC Complement Med Ther. 2024;24(NA). PMC10865661, F15
Pathway figure: Apium extract alleviates indomethacin-induced gastric ulcers in rats via modulating the VEGF and IKKB/NFKB p65 signaling pathway: insights from in silico and in vivo investigations
